Subunit: SMCR8
Organism: Homo sapiens

Complexes listed under this subunit:
- SMCR8 x2 [PDB; PDB:7el6]
- C9orf72-SMCR8 complex: SMCR8, C9orf72 [CORUM, hu.MAP3; PMID 27193190]